# galanin kisseptin urotensin 7tm a
Organism: Homo sapiens
Source: HPMR, functional category of intercellular communication
Parent category: receptor

Members (5):
1. GALR1, GALR2, GALR3, KISS1R, UTS2R